Relations of Homo sapiens FAM138D in Comparative Toxicogenomics Database, through Pathway Commons

FAM138D is affected by Resveratrol [PMID 23557933]; benzo[a]pyrene [PMID 27901495].